MNXR153287: Cycloeucalenol cycloisomerase

Reaction: cycloeucalenol (MNXM3001) = Obtusifoliol (MNXM732528)
Not balanced or not checked.
EC numbers: 5.5.1.9 (cycloeucalenol cycloisomerase)

The same reaction in each source database:
- BiGG CYEUOLCYCI (Cycloeucalenol cycloisomerase): Obtusifoliol = Cycloeucalenol
